Organism: Mus musculus

Receptors in cell-cell communication lists:
1. Itga1+Itgb1: listed by LIANA mouse consensus
2. Itga10+Itgb1: listed by LIANA mouse consensus
3. Itga11 (Integrin alpha-11): listed by ConnectomeDB2025; inferred from the human pair; PMID 33306155
4. Itga11+Itgb1: listed by LIANA mouse consensus
5. Itga2+Itgb1: listed by LIANA mouse consensus
6. Itgb1 (Integrin beta-1): listed by ConnectomeDB2025; inferred from the human pair; PMID 33306155

Ligand: Col13a1
Protein name: Collagen alpha-1(XIII) chain